Relations of Homo sapiens LINC00865 in Comparative Toxicogenomics Database, through Pathway Commons

LINC00865 is affected by Aflatoxin B2 alpha [PMID 30157460]; benzo[a]pyrene [PMID 30157460].